Pathway figure: Regulatory pathway of differently expressed miRNAs
Paper: Arginine Alters miRNA Expression Involved in Development and Proliferation of Rat Mammary Tissue. Gang Zhou, et al. Animals (Basel). 2021 Feb;11(2):535. PMC7923093, F5
Candidate Homo sapiens genes, from OCR of the figure and alias matching: APLNR, CHRNA7, HSP90B1, OTUD5, CREBL2, TGOLN2, DHX15, XYLB, CDC50A, PPP1R2, RAP1A, ABCE1, SRGN, RABEP1, MLPH, PTGR2, RGS7, EBF2, HORMAD2, CYP7A1, GRID2, TRPV5, SAA4, WIPF1, VAPB, CACNB4, POLE3, ACTR3, SLC22A5, LRRC18, TMEM178A, PRSS54, CASP3, MBD1, NOVA1, IGFBP4, MRAS, AGT, NAA11, SSTR1, CLIC3, XKRX, RNF185, MKRN2, MEX3C, GHRHR, NDRG3, MRPL40
